A drug

[Properties]
Formula: C2060H3130N552O601S27
Exact mass: 46080.3788
Mol weight: 46110.04
Type: Peptide Enzyme replacement therapy product
Sequence: GLDNGLARTP TMGWLHWERF MCNLDCQEEP DSCISEKLFM EMAELMVSEG WKDAGYEYLC IDDCWMAPQR DSEGRLQADP QRFPHGIRQL ANYVHSKGLK LGIYADVGNK TCAGFPGSFG YYDIDAQTFA DWGVDLLKFD GCYCDSLENL ADGYKHMSLA LNRTGRSIVY SCEWPLYMWP FQKPNYTEIR QYCNHWRNFA DIDDSWKSIK SILDWTSFNQ ERIVDVAGPG GWNDPDMLVI GNFGLSWNQQ VTQMALWAIM AAPLFMSNDL RHISPQAKAL LQDKDVIAIN QDPLGKQGYQ LRQGDNFEVW ERPLSGLAWA VAMINRQEIG GPRSYTIAVA SLGKGVACNP ACFITQLLPV KRKLGFYEWT SRLRSHINPT GTVLLQLENT MQMSLKDLLS EKDEL

[Efficacy]
Lysosomal storage disease treatment, Enzyme replacement (alpha-galactosidase)

[Diseases]
Fabry disease

[Targets]
GLA* [HSA_VAR:2717v1]

[Pathways of the targets]
Sphingolipid metabolism (hsa00600)
Lysosome biogenesis (hsa04142)

[Networks]
Sphingolipid degradation (nt06014)

Name of this drug: Pegunigalsidase alfa (USAN/INN)
KEGG drug D11685
Also called: Pegunigalsidase alfa-iwxj; Elfabrio (TN)

[Classification]
Anatomical Therapeutic Chemical (ATC) classification > A ALIMENTARY TRACT AND METABOLISM > A16 OTHER ALIMENTARY TRACT AND METABOLISM PRODUCTS > A16A OTHER ALIMENTARY TRACT AND METABOLISM PRODUCTS > A16AB Enzymes > A16AB20 Pegunigalsidase alfa
USP drug classification > Genetic, Enzyme, or Protein Disorder: Replacement, Modifiers, Treatment > Pegunigalsidase Alfa
Target-based classification of drugs > Enzymes > Hydrolases (EC3) > Glycosidases > GLA* [HSA_VAR:2717v1]
New drug approvals in the USA [br08319.html] > New molecular entities and new therapeutic biological products
New drug approvals in Europe [br08329.html] > European public assessment reports (EPAR) authorised medicine
New drug approvals in the USA, Europe and Japan [br08328.html] > Approval dates by FDA, EMA and PMDA
Pharmacogenomic biomarkers [br08341.html] > Germline mutations in genetic disorder treatments

[Comment]
Treatment of Fabry disease
ATC code: A16AB20
Product: D11685<US>

[Cross-references]
CAS: 1644392-61-9
PubChem: 405226551
